Ortholog: Ackermannviridae DNA primase
KEGG ortholog K27222

[Functional classification]
  KEGG Orthology (KO) > Not Included in Pathway or Brite > Unclassified: genetic information processing > Viral proteins
